# Hydrogen selenide
KEGG compound C01528
Also called: Selenide

[Properties]
* Formula: H2Se
* Exact mass: 81.9322
* Mol weight: 80.99

[Reactions]
* ATP + Hydrogen selenide + H2O <=> AMP + Selenophosphoric acid + Orthophosphate (R03595, EC 2.7.9.3)
* Hydrogen selenide + 3 NADP+ + 3 H2O <=> Selenite + 3 NADPH + 5 H+ (R03596, EC 1.8.1.9)
* Hydrogen selenide + 3 Acceptor + 3 H2O <=> Selenite + 3 Reduced acceptor + 2 H+ (R03597, EC 1.8.99.-)
* L-Selenocysteine + Reduced acceptor <=> Hydrogen selenide + L-Alanine + Acceptor (R03599, EC 4.4.1.16)
* Hydrogen selenide + 6 Oxidized ferredoxin + 3 H2O <=> Selenite + 6 Reduced ferredoxin + 8 H+ (R03600, EC 1.8.7.1)
* O-Acetyl-L-serine + Hydrogen selenide <=> L-Selenocysteine + Acetate (R03601, EC 2.5.1.47)
* S-Adenosyl-L-methionine + Hydrogen selenide <=> S-Adenosyl-L-homocysteine + Methaneselenol (R09371, EC 2.1.1.-)
* Hydrogen selenide + N-Acetyl-D-galactosamine <=> 1-Methylseleno-N-acetyl-D-galactosamine (R13281)

[Pathways]
* Selenocompound metabolism (map00450)
* Metabolic pathways (map01100)

[Cross-references]
* CAS: 7783-07-5
* PubChem: 4690
* PDB-CCD: SE[PDBj]
